Reaction: N-hexacosanoyl-(4R)-hydroxysphinganine [side 1] = N-hexacosanoyl-(4R)-hydroxysphinganine [side 2]
Mass and charge balanced. Transport between compartments.
Compounds:
- N-hexacosanoyl-(4R)-hydroxysphinganine (MNXM63797; chebi:52980), C44H89NO4, charge 0, SMILES CCCCCCCCCCCCCCCCCCCCCCCCCC(=O)N[C@@H](CO)[C@H](O)[C@H](O)CCCCCCCCCCCCCC

The same reaction in each source database:
- ModelSEED: Ceramide-2 Phytosphingosine:n-C26:0) [inside] = Ceramide-2 Phytosphingosine:n-C26:0) [outside]

Names: ceramide-2 (C26) endoplasmic reticular transport; CER2_26ter; ceramide-2 (C26) transport

Source identifiers: ModelSEED rxn13238
MetaNetX MNXR137415
